C1GALT1C1: pathway-derived functional interactions
Reactome functional interaction network. Organism: Homo sapiens.

- C1GALT1C1 acts on [catalysis] MUC1, MUC12, MUC13, MUC15, MUC16, MUC17, MUC19, MUC2, MUC20, MUC21, MUC3A, MUC3B, MUC4, MUC5AC, MUC5B, MUC6, MUC7, MUCL1.
- C1GALT1C1 is functionally linked, without direction, to [same complex] C1GALT1.